SACS (spastic ataxia of Charlevoix-Saguenay (sacsin))
Signalling relations curated in SPIKE. Organism: Homo sapiens.

Interacts with: PICK1 (IP) [PMID 16713569]; ACTN4 (IP) [PMID 16713569]; POLR1H (IP) [PMID 16713569]; TSC22D4 (IP) [PMID 16713569]